Gene cluster studied by experiment.
Organism: Bacteroides thetaiotaomicron
Genome: AE015928.1, 1300094-1315194
Loci: BT_1032-BT_1040
Evidence: enzyme specificity assay, enzyme activity assay
PMID: 23943617

Genes in order:

BT_1032, 1-2271 (-): CAZyme, GH92
BT_1033, 2279-3247 (-): CAZyme, GH130
BT_1034, 3300-4631 (-)
BT_1035, 4730-6934 (-): CAZyme, GH163
BT_1036, 7101-8450 (-)
BT_1037, 8467-9654 (-)
BT_1038, 9698-10720 (-)
BT_1039, 10747-12330 (-): transporter, TC 8.A.46.2.1
BT_1040, 12339-15101 (-): transporter, TC 1.B.14.6.13

Name of this entry: N-glycan degradation locus of Bacteroides thetaiotaomicron (PUL0223).